SBML model, repository matthiaskoenig/sbmlutils: RECON1 (UPDATE) (part 1 of 3)

E.coli core DFBA model
Model version: 1
UPDATE submodel
Submodel for dynamically updating the metabolite count. This updates the ode model based on the FBA fluxes.
Description
This is a metabolism model of Homo sapiens in SBML format.
The content of this model has been carefully created in a manual research effort. This file has been exported from the software COBRApy and further processed with the JSBML-based ModelPolisher application.
Copyright © 2016 The Regents of the University of California.
Redistribution and use of any part of this model from BiGG Models knowledge-base, with or without modification, are permitted provided that the following conditions are met:
Redistributions of this SBML file must retain the above copyright notice, this list of conditions and the following disclaimer.
Redistributions in a different form must reproduce the above copyright notice, this list of conditions and the following disclaimer in the documentation and/or other materials provided with the distribution.
For specific licensing terms about this particular model and regulations of commercial use, see this model in BiGG Models knowledge-base.
References When using content from BiGG Models knowledge-base in your research works, please cite
King ZA, Lu JS, Dräger A, Miller PC, Federowicz S, Lerman JA, Ebrahim A, Palsson BO, and Lewis NE. (2015). BiGG Models: A platform for integrating, standardizing, and sharing genome-scale models. Nucl Acids Res. doi:10.1093/nar/gkv1049

Compartments: blood (size 1)

Species
- 10-formyltetrahydrofolate-[Glu](5): symbol M_10fthf5glu_e; initial 1
- 10-formyltetrahydrofolate-[Glu](6): symbol M_10fthf6glu_e; initial 1
- 10-formyltetrahydrofolate-[Glu](7): symbol M_10fthf7glu_e; initial 1
- 10-Formyltetrahydrofolate: symbol M_10fthf_e; initial 1
- Fatty acid 11-cis-retinol: symbol M_11_cis_retfa_e; initial 1
- 13-cis-retinoyl glucuronide: symbol M_13_cis_retnglc_e; initial 1
- 1 acyl phosphoglycerol: symbol M_1glyc_hs_e; initial 1
- 1 Methylnicotinamide C7H9N2O: symbol M_1mncam_e; initial 1
- 24R,25-Dihyoxyvitamin D2: symbol M_2425dhvitd2_e; initial 1
- 24R,25-Dihydroxyvitamin D3: symbol M_2425dhvitd3_e; initial 1
- 2,4 dihydroxy nitrophenol: symbol M_24nph_e; initial 1
- 25-Hydroxyvitamin D2: symbol M_25hvitd2_e; initial 1
- 25-Hydroxyvitamin D3: symbol M_25hvitd3_e; initial 1
- 2 Hydroxybutyrate C4H7O3: symbol M_2hb_e; initial 1
- 2-Methylcitrate: symbol M_2mcit_e; initial 1
- 3,4-Dihydroxyphenylethyleneglycol: symbol M_34dhoxpeg_e; initial 1
- 3,4-Dihydroxy-L-phenylalanine: symbol M_34dhphe_e; initial 1
- 3',5'-Cyclic GMP: symbol M_35cgmp_e; initial 1
- D-3-Amino-isobutanoate: symbol M_3aib__D_e; initial 1
- L-3-Amino-isobutanoate: symbol M_3aib_e; initial 1
- 3-Methylimidazoleacetic acid: symbol M_3mlda_e; initial 1
- 4-Aminobutanoate: symbol M_4abut_e; initial 1
- 4hdebrisoquine c: symbol M_4hdebrisoquine_e; initial 1
- 4-Hydroxyphenylacetate: symbol M_4hphac_e; initial 1
- 4mtolbutamide c: symbol M_4mtolbutamide_e; initial 1
- 4-Nitrophenol: symbol M_4nph_e; initial 1
- 4-Nitrophenyl sulfate: symbol M_4nphsf_e; initial 1
- 4-Pyridoxate: symbol M_4pyrdx_e; initial 1
- 5alpha-Dihydrotestosterone: symbol M_5adtststerone_e; initial 1
- 5alpha-Dihydrotestosterone glucuronide: symbol M_5adtststeroneglc_e; initial 1
- 5alpha-Dihydrotestosterone sulfate: symbol M_5adtststerones_e; initial 1
- Pentaglutamyl folate (DHF): symbol M_5dhf_e; initial 1
- 5-Formyltetrahydrofolate: symbol M_5fthf_e; initial 1
- 5homeprazole c: symbol M_5homeprazole_e; initial 1
- 5-Hydroxy-L-tryptophan: symbol M_5htrp_e; initial 1
- 5-Methyltetrahydrofolate: symbol M_5mthf_e; initial 1
- Pentaglutamyl folate (THF): symbol M_5thf_e; initial 1
- Haxglutamyl folate (DHF): symbol M_6dhf_e; initial 1
- 6 beta hydroxy testosterone: symbol M_6htststerone_e; initial 1
- Hexaglutamyl folate  (THF): symbol M_6thf_e; initial 1
- Heptaglutamyl folate (DHF): symbol M_7dhf_e; initial 1
- Heptaglutamyl folate (THF): symbol M_7thf_e; initial 1
- Fatty acid 9-cis-retinol: symbol M_9_cis_retfa_e; initial 1
- Clupanodonic acid: symbol clpnd_e; initial 1
- L Cystine C6H12N2O4S2: symbol cysi__L_e; initial 1
- R total 2 position: symbol Rtotal2_e; initial 1
- R total 3 position: symbol Rtotal3_e; initial 1
- Rtotal c: symbol Rtotal_e; initial 1
- Tyr-194 of apo-glycogenin protein (primer for glycogen synthesis): symbol Tyr_ggn_e; initial 1
- L Arabinitol C5H12O5: symbol abt_e; initial 1
- Acetate: symbol ac_e; initial 1
- Acetoacetate: symbol acac_e; initial 1
- Acetaldehyde: symbol acald_e; initial 1
- Acetone: symbol acetone_e; initial 1
- Type IIIA glycolipid: symbol acgalfucgalacgalfuc12gal14acglcgalgluside_hs_e; initial 1
- Type IIIAb: symbol acgalfucgalacgalfucgalacglcgal14acglcgalgluside_hs_e; initial 1
- N-Acetyl-D-glucosamine: symbol acgam_e; initial 1
- Acetylcholine: symbol ach_e; initial 1
- Sialyl (1,3) sialyl (2,6) galactosylgloboside (homo sapiens): symbol acn13acngalgbside_hs_e; initial 1
- Sialyl (2,3) sialyl (2,6) galactosylgloboside (homo sapiens): symbol acn23acngalgbside_hs_e; initial 1
- 3',8'-LD1: symbol acnacngal14acglcgalgluside_hs_e; initial 1
- Disialyl galactosylgloboside (homo sapiens): symbol acnacngalgbside_hs_e; initial 1
- VI3NeuAc-nLc6Cer: symbol acngalacglcgal14acglcgalgluside_hs_e; initial 1
- Adenine: symbol ade_e; initial 1
- Adenosine: symbol adn_e; initial 1
- ADP C10H12N5O10P2: symbol adp_e; initial 1
- ADPribose 2'-phosphate: symbol adprbp_e; initial 1
- ADPribose C15H21N5O14P2: symbol adprib_e; initial 1
- Adrenic acid: symbol adrn_e; initial 1
- Adrenaline: symbol adrnl_e; initial 1
- Aflatoxin c: symbol aflatoxin_e; initial 1
- Etiocholan-3alpha-ol-17-one 3-glucuronide: symbol ahandrostanglc_e; initial 1
- 1-alkyl 2-lysoglycerol 3-phosphocholine: symbol ak2lgchol_hs_e; initial 1
- 2-Oxoglutarate: symbol akg_e; initial 1
- Beta-Alanine: symbol ala_B_e; initial 1
- D-Alanine: symbol ala__D_e; initial 1
- L-Alanine: symbol ala__L_e; initial 1
- Aldstrn c: symbol aldstrn_e; initial 1
- AMP C10H12N5O7P: symbol amp_e; initial 1
- Andrstrn c: symbol andrstrn_e; initial 1
- Androsterone glucuronide: symbol andrstrnglc_e; initial 1
- Antipyrene c: symbol antipyrene_e; initial 1
- Alpha-Pinene-oxide: symbol apnnox_e; initial 1
- (+)-alpha-Pinene: symbol appnn_e; initial 1
- 20alpha-Hydroxyprogesterone: symbol aprgstrn_e; initial 1
- Aquacob(III)alamin: symbol aqcobal_e; initial 1
- L-Arabinose: symbol arab__L_e; initial 1
- Arachidic acid: symbol arach_e; initial 1
- Arachidonic acid: symbol arachd_e; initial 1
- L-Arginine: symbol arg__L_e; initial 1
- L-Ascorbate: symbol ascb__L_e; initial 1
- L-Asparagine: symbol asn__L_e; initial 1
- D-Aspartate: symbol asp__D_e; initial 1
- L-Aspartate: symbol asp__L_e; initial 1
- ATP C10H12N5O13P3: symbol atp_e; initial 1
- Alpha-Tocopherol: symbol avite1_e; initial 1
- Alpha-Tocotrienol: symbol avite2_e; initial 1
- (R)-3-Hydroxybutanoate: symbol bhb_e; initial 1
- Bilirubin beta-diglucuronide: symbol bildglcur_e; initial 1
- Bilirubin monoglucuronide: symbol bilglcur_e; initial 1
- Bilirubin cytosol: symbol bilirub_e; initial 1
- Biocyt c: symbol biocyt_e; initial 1
- Biotin: symbol btn_e; initial 1
- Butyrate (n-C4:0): symbol but_e; initial 1
- Beta-Tocopherol: symbol bvite_e; initial 1
- Benzoate: symbol bz_e; initial 1
- Calcium: symbol ca2_e; initial 1
- CAMP C10H11N5O6P: symbol camp_e; initial 1
- Beta-Carotene: symbol caro_e; initial 1
- (-)-trans-carveol: symbol carveol_e; initial 1
- Calcitroic acid (D3): symbol cca_d3_e; initial 1
- Cys Gly C5H10N2O3S: symbol cgly_e; initial 1
- Choline C5H14NO: symbol chol_e; initial 1
- Cholate c: symbol cholate_e; initial 1
- Chsterol c: symbol chsterol_e; initial 1
- Chtn c: symbol chtn_e; initial 1
- Citrate: symbol cit_e; initial 1
- Chloride: symbol cl_e; initial 1
- CMP C9H12N3O8P: symbol cmp_e; initial 1
- CO2 CO2: symbol co2_e; initial 1
- Carbon monoxide: symbol co_e; initial 1
- Coumarin; 2H-1-Benzopyran-2-one: symbol coumarin_e; initial 1
- Creatine cytosol: symbol creat_e; initial 1
- Ceramide 1-phosphate: symbol crmp_hs_e; initial 1
- L-Carnitine: symbol crn_e; initial 1
- Cervonic acid, C22:6 n-3: symbol crvnc_e; initial 1
- Cytosine: symbol csn_e; initial 1
- Chondroitin sulfate A (GalNAc4S-GlcA) proteoglycan: symbol cspg_a_e; initial 1
- Chondroitin sulfate B / dermatan sulfate (IdoA2S-GalNAc4S) proteoglycan: symbol cspg_b_e; initial 1
- Chondroitin sulfate C (GalNAc6S-GlcA) proteoglycan: symbol cspg_c_e; initial 1
- Chondroitin sulfate D (GlcNAc6S-GlcA2S) proteoglycan: symbol cspg_d_e; initial 1
- Chondroitin sulfate E (GalNAc4,6diS-GlcA) proteoglycan: symbol cspg_e_e; initial 1
- Hydrogen cyanide: symbol cyan_e; initial 1
- L-Cysteine: symbol cys__L_e; initial 1
- Cytidine: symbol cytd_e; initial 1
- Deoxyadenosine: symbol dad_2_e; initial 1
- 5'-Deoxyadenosine: symbol dad_5_e; initial 1
- Diacylglycerol (homo sapiens): symbol dag_hs_e; initial 1
- Docosa-4,7,10,13,16-pentaenoic acid (n-6): symbol dcsptn1_e; initial 1
- Deoxycytidine: symbol dcyt_e; initial 1
- Debrisoquine c: symbol debrisoquine_e; initial 1
- Chenodeoxyglycocholate: symbol dgchol_e; initial 1
- Deoxyguanosine: symbol dgsn_e; initial 1
- Dehydroascorbate: symbol dhdascb_e; initial 1
- Dehydroepiandrosterone sulfate: symbol dheas_e; initial 1
- 7,8-Dihydrofolate: symbol dhf_e; initial 1
- Digalactosylceramidesulfate: symbol digalsgalside_hs_e; initial 1
- Deoxyinosine: symbol din_e; initial 1
- Dihomo-gamma-linolenic acid (n-6): symbol dlnlcg_e; initial 1
- Dmantipyrine c: symbol dmantipyrine_e; initial 1
- 2,6 dimethylheptanoyl carnitine: symbol dmhptcrn_e; initial 1
- Dopamine: symbol dopa_e; initial 1
- Dopamine 3-O-sulfate: symbol dopasf_e; initial 1
- Deoxyribose C5H10O4: symbol drib_e; initial 1
- Deoxyuridine: symbol duri_e; initial 1
- 8,9 epxoy aflatoxin B1: symbol eaflatoxin_e; initial 1
- Ebastine c: symbol ebastine_e; initial 1
- Hydroxylated ebastine: symbol ebastineoh_e; initial 1
- Eicosatetranoic acid: symbol eicostet_e; initial 1
- Elaidic acid: symbol elaid_e; initial 1
- 17beta-estradiol 3-glucosiduronic acid: symbol estradiolglc_e; initial 1
- 16-Glucuronide-estriol: symbol estriolglc_e; initial 1
- Estrone 3-glucosiduronic acid: symbol estroneglc_e; initial 1
- Estrone 3-sulfate: symbol estrones_e; initial 1
- Ethanol: symbol etoh_e; initial 1
- Fe2+ mitochondria: symbol fe2_e; initial 1
- Iron (Fe3+): symbol fe3_e; initial 1
- Folate: symbol fol_e; initial 1
- Formate: symbol for_e; initial 1
- D-Fructose: symbol fru_e; initial 1
- III3Fuc-nLc6Cer: symbol fuc13galacglcgal14acglcgalgluside_hs_e; initial 1
- Lea glycolipid: symbol fuc14galacglcgalgluside_hs_e; initial 1
- L-Fucose: symbol fuc__L_e; initial 1
- (Gal)2 (GalNAc)1 (Glc)1 (GlcNAc)1 (LFuc)2 (Cer)1: symbol fucacgalfucgalacglcgalgluside_hs_e; initial 1
- IV3-a-NeuAc,III3-a-Fuc-nLc4Cer: symbol fucacngal14acglcgalgluside_hs_e; initial 1
- IV3-a-Neu5Ac,III4-a-Fuc-Lc4Cer: symbol fucacngalacglcgalgluside_hs_e; initial 1
- Ley glycolipid: symbol fucfuc12gal14acglcgalgluside_hs_e; initial 1
- V3Fuc,III3Fuc-nLc6Cer: symbol fucfuc132galacglcgal14acglcgalgluside_hs_e; initial 1
- (Gal)4 (Glc)1 (GlcNAc)3 (LFuc)3 (Cer)1: symbol fucfucfucgalacglc13galacglcgal14acglcgalgluside_hs_e; initial 1
- (Gal)3 (Glc)1 (GlcNAc)2 (LFuc)3 (Cer)1: symbol fucfucfucgalacglcgal14acglcgalgluside_hs_e; initial 1
- Leb glycolipid: symbol fucfucgalacglcgalgluside_hs_e; initial 1
- Lacto-N-fucopentaosyl III ceramide: symbol fucgal14acglcgalgluside_hs_e; initial 1
- (Gal)3 (Glc)1 (GlcNAc)1 (LFuc)2 (Cer)1: symbol fucgalfucgalacglcgalgluside_hs_e; initial 1
- Fucosyl galactosylgloboside (homo sapiens): symbol fucgalgbside_hs_e; initial 1
- D-Galactose: symbol gal_e; initial 1
- Gal-GlcNAc-Gal globoside (homo sapiens): symbol galacglcgalgbside_hs_e; initial 1
- (Gal)3 (Glc)1 (GlcNAc)1 (LFuc)1 (Cer)1: symbol galfuc12gal14acglcgalgluside_hs_e; initial 1
- (Gal)4 (Glc)1 (GlcNAc)2 (LFuc)1 (Cer)1: symbol galfucgalacglcgal14acglcgalgluside_hs_e; initial 1
- (Gal)6 (Glc)1 (GlcNAc)3 (LFuc)2 (Cer)1: symbol galgalfucfucgalacglcgalacglcgal14acglcgalgluside_hs_e; initial 1
- Gal-Gal-Gal-Gal-Gal-Glc-Cer (homo sapiens): symbol galgalgalthcrm_hs_e; initial 1
- D-Glucosamine: symbol gam_e; initial 1
- Globoside (homo sapiens): symbol gbside_hs_e; initial 1
- Glycocholate: symbol gchola_e; initial 1
- GD1beta (homo sapiens): symbol gd1b2_hs_e; initial 1
- GD1c (homo sapiens): symbol gd1c_hs_e; initial 1
- Glycochenodeoxycholate: symbol gdchola_e; initial 1
- GDP C10H12N5O11P2: symbol gdp_e; initial 1
- D-Glucose: symbol glc__D_e; initial 1
- L-Glutamine: symbol gln__L_e; initial 1
- L-Glutamate: symbol glu__L_e; initial 1
- 5 L Glutamyl L alanine C8H13N2O5: symbol gluala_e; initial 1
- Glycine: symbol gly_e; initial 1
- Glycine betaine: symbol glyb_e; initial 1
- Glycerol: symbol glyc_e; initial 1
- (S)-Glycerate: symbol glyc__S_e; initial 1
- Glycogen, structure 2 (glycogenin-1,6-{7[1,4-Glc], 4[1,4-Glc]}): symbol glygn2_e; initial 1
- Glycogen, structure 4 (glycogenin-1,6-{2[1,4-Glc], [1,4-Glc]}): symbol glygn4_e; initial 1
- Glycogen, structure 5 (glycogenin-2[1,4-Glc]): symbol glygn5_e; initial 1
- GMP C10H12N5O8P: symbol gmp_e; initial 1
- GP1c (homo sapiens): symbol gp1c_hs_e; initial 1
- GP1c alpha  (homo sapiens): symbol gp1calpha_hs_e; initial 1
- GQ1b (homo sapiens): symbol gq1b_hs_e; initial 1
- GQ1balpha (homo sapiens): symbol gq1balpha_hs_e; initial 1
- Guanosine: symbol gsn_e; initial 1
- GT1a (homo sapiens): symbol gt1a_hs_e; initial 1
- Oxidized glutathione: symbol gthox_e; initial 1
- Reduced glutathione: symbol gthrd_e; initial 1
- GTP C10H12N5O14P3: symbol gtp_e; initial 1
- Guanine: symbol gua_e; initial 1
- Hydrogen peroxide: symbol h2o2_e; initial 1
- H2O H2O: symbol h2o_e; initial 1
- H+: symbol h_e; initial 1
- Hyaluronan: symbol ha_e; initial 1
- Hyaluronan biosynthesis, precursor 1: symbol ha_pre1_e; initial 1
- Bicarbonate: symbol hco3_e; initial 1
- Umbelliferone; 7-Hydroxy-2H-1-Benzopyran-2-one: symbol hcoumarin_e; initial 1
- Hexadecanoate (n-C16:0): symbol hdca_e; initial 1
- Hexadecenoate (n-C16:1): symbol hdcea_e; initial 1
- 4,17 dihydroxy estradiol: symbol hestratriol_e; initial 1
- Hexacosanoate  n C260  C26H51O2: symbol hexc_e; initial 1
- L-Histidine: symbol his__L_e; initial 1
- Histamine extracellular: symbol hista_e; initial 1
- L-Homoserine: symbol hom__L_e; initial 1
- Heptadecanoate  C170  C17H33O2: symbol hpdca_e; initial 1
- Heparan sulfate proteoglycan: symbol hspg_e; initial 1
- Hydroxylated taxol: symbol htaxol_e; initial 1
- Hypoxanthine: symbol hxan_e; initial 1
- I c: symbol i_e; initial 1
- IDP C10H11N4O11P2: symbol idp_e; initial 1
- L-Isoleucine: symbol ile__L_e; initial 1
- IMP C10H11N4O8P: symbol imp_e; initial 1
- Myo-Inositol: symbol inost_e; initial 1
- Inosine: symbol ins_e; initial 1
- Potassium: symbol k_e; initial 1
- Keratan sulfate I: symbol ksi_e; initial 1
- Keratan sulfate I, degradation product 1: symbol ksi_deg1_e; initial 1
- Keratan sulfate II (core 2-linked): symbol ksii_core2_e; initial 1
- Keratan sulfate II (core 4-linked): symbol ksii_core4_e; initial 1
- D-Lactate: symbol lac__D_e; initial 1
- L-Lactate: symbol lac__L_e; initial 1
- Lactose C12H22O11: symbol lcts_e; initial 1
- L-Leucine: symbol leu__L_e; initial 1
- Leukotriene C4 ER: symbol leuktrC4_e; initial 1
- Lignoceric acid: symbol lgnc_e; initial 1
- Limnen c: symbol limnen_e; initial 1
- Lipoate: symbol lipoate_e; initial 1
- Linoelaidic acid (all trans C18:2): symbol lneldc_e; initial 1
- Linoleic acid (all cis C18:2) n-6: symbol lnlc_e; initial 1
- Alpha-Linolenic acid, C18:3, n-3: symbol lnlnca_e; initial 1
- Gamma-linolenic acid: symbol lnlncg_e; initial 1
- Lysophosphatidylcholine (homo sapiens): symbol lpchol_hs_e; initial 1
- L-Lysine: symbol lys__L_e; initial 1
- Monoacylglycerol 2 (homo sapiens): symbol mag_hs_e; initial 1
- Maltose C12H22O11: symbol malt_e; initial 1
- Maltotriose C18H32O16: symbol malttr_e; initial 1
- D-Mannose: symbol man_e; initial 1
- Methanol: symbol meoh_e; initial 1
- Metanephrine: symbol mepi_e; initial 1
- 3-mercaptolactate-cysteine disulfide: symbol mercplaccys_e; initial 1
- L-Methionine: symbol met__L_e; initial 1
- Methylglyoxal: symbol mthgxl_e; initial 1
- N-Acetyl-beta-D-glucosaminyl-1,2-alpha-D-mannosyl-1,3-(N-acetyl-beta-D-glucosaminyl-1,2-alpha-D-mannosyl-1,6)-(N-acetyl-beta-D-glucosaminyl-1,4)-beta-D-mannosyl-1,4-N-acetyl-beta-D-glucosaminyl-R: symbol n2m2nmasn_e; initial 1
- Sodium: symbol na1_e; initial 1
- Nicotinate: symbol nac_e; initial 1
- Nicotinamide adenine dinucleotide: symbol nad_e; initial 1
- Nicotinamide adenine dinucleotide phosphate: symbol nadp_e; initial 1
- Nicotinamide: symbol ncam_e; initial 1
- Ammonium: symbol nh4_e; initial 1
- Nifedipine c: symbol nifedipine_e; initial 1
- Nitric oxide: symbol no_e; initial 1
- Naphthalene: symbol npthl_e; initial 1
- Norepinephrine: symbol nrpphr_e; initial 1
- Sulfate derivative of norepinephrine: symbol nrpphrsf_e; initial 1
- Nervonic acid: symbol nrvnc_e; initial 1
- O2 O2: symbol o2_e; initial 1
- Superoxide anion: symbol o2s_e; initial 1
- 9-O-Acetylated GD3 (homo sapiens): symbol oagd3_hs_e; initial 1
- 9-O-Acetylated GT3 (homo sapiens): symbol oagt3_hs_e; initial 1
- Octadecanoate (n-C18:0): symbol ocdca_e; initial 1
- Octadecenoate (n-C18:1): symbol ocdcea_e; initial 1
- Octanoate (n-C8:0): symbol octa_e; initial 1
- Hydroxide ion HO: symbol oh1_e; initial 1
- Omeprazole c: symbol omeprazole_e; initial 1
- Naphthalene epoxide: symbol onpthl_e; initial 1
- Ornithine: symbol orn_e; initial 1
- Oxalate: symbol oxa_e; initial 1
- 1-alkyl 2-acteylglycerol 3-phosphocholine (homo sapiens): symbol paf_hs_e; initial 1
- Phosphatidylcholine (homo sapiens): symbol pchol_hs_e; initial 1
- Phosphatidylethanolamine (homo sapiens): symbol pe_hs_e; initial 1
- Peptidyl-L-lysine: symbol peplys_e; initial 1
- Perillyl alcohol: symbol perillyl_e; initial 1
- Phosphatidylglycerol (homo sapiens): symbol pglyc_hs_e; initial 1
- L-Phenylalanine: symbol phe__L_e; initial 1
- Alpha-N-Phenylacetyl-L-glutamine: symbol pheacgln_e; initial 1
- Protoheme C34H30FeN4O4: symbol pheme_e; initial 1
- Phylloquinone: symbol phllqne_e; initial 1
- Phytanic acid: symbol phyt_e; initial 1
- Phosphate: symbol pi_e; initial 1
- (R)-Pantothenate: symbol pnto__R_e; initial 1
- Propionate (n-C3:0): symbol ppa_e; initial 1
- D-Proline: symbol pro__D_e; initial 1
- L-Proline: symbol pro__L_e; initial 1
- Prostaglandin D2: symbol prostgd2_e; initial 1
- Prostaglandin E1: symbol prostge1_e; initial 1
- Prostaglandin E2: symbol prostge2_e; initial 1
- Prostaglandin F2alpha: symbol prostgf2_e; initial 1
- Phosphatidylserine (homo sapiens): symbol ps_hs_e; initial 1
- Pentadecanoate  C150  C15H29O2: symbol ptdca_e; initial 1
- Pyridoxamine: symbol pydam_e; initial 1
- Pyridoxal: symbol pydx_e; initial 1
- Pyridoxine: symbol pydxn_e; initial 1
- Pyruvate: symbol pyr_e; initial 1
- Ribitol: symbol rbt_e; initial 1
- Fatty acid retinol: symbol retfa_e; initial 1
- 9-cis-retinol: symbol retinol_9_cis_e; initial 1
- All-trans-Retinol: symbol retinol_e; initial 1
- 11-cis-Retinol: symbol retinol_cis_11_e; initial 1
- Retinoate: symbol retn_e; initial 1
- Retinoyl glucuronide: symbol retnglc_e; initial 1
- All-trans-Retinyl palmitate: symbol retpalm_e; initial 1
- D-Ribose: symbol rib__D_e; initial 1
- Riboflavin C17H20N4O6: symbol ribflv_e; initial 1
- PA6: symbol s2l2fn2m2masn_e; initial 1
- De-Fuc form of PA6: symbol s2l2n2m2masn_e; initial 1
- Sarcosine C3H7NO2: symbol sarcs_e; initial 1
- Selenate: symbol sel_e; initial 1
- D-Serine: symbol ser__D_e; initial 1
- L-Serine: symbol ser__L_e; initial 1
- Sl  L c: symbol sl__L_e; initial 1
- Sulfate: symbol so4_e; initial 1
- Sphingosylphosphorylcholine (homo sapiens): symbol spc_hs_e; initial 1
- Sphinganine 1 phosphate C18H39NO5P: symbol sph1p_e; initial 1
- Sphingosine 1-phosphate: symbol sphs1p_e; initial 1
- Serotonin: symbol srtn_e; initial 1
- Starch, structure 1 (1,6-{7[1,4-Glc], 4[1,4-Glc]}): symbol strch1_e; initial 1
- Starch, structure 2 (1,6-{2[1,4-Glc], [1,4-Glc]}): symbol strch2_e; initial 1
- Stearidonic acid C18:4, n-3: symbol strdnc_e; initial 1
- Succinate: symbol succ_e; initial 1
- Sucrose C12H22O11: symbol sucr_e; initial 1
- Triacylglycerol (homo sapiens): symbol tag_hs_e; initial 1
- D-Tagatose: symbol tag__D_e; initial 1
- Taurine C2H7NO3S: symbol taur_e; initial 1
- Paclitaxel: symbol taxol_e; initial 1
- Taurocholic acid C26H45NO7S: symbol tchola_e; initial 1
- Thiocyanate: symbol tcynt_e; initial 1
- Taurochenodeoxycholate: symbol tdchola_e; initial 1
- Tetracosahexaenoic acid, n-3: symbol tethex3_e; initial 1
- Tetracosapentaenoic acid, n-3: symbol tetpent3_e; initial 1
- Tetracosapentaenoic acid, n-6: symbol tetpent6_e; initial 1
- Tetracosatetraenoic acid n-6: symbol tettet6_e; initial 1
- 5,6,7,8-Tetrahydrofolate: symbol thf_e; initial 1
- Thiamin: symbol thm_e; initial 1
- Thiamin monophosphate: symbol thmmp_e; initial 1
- Thiamin triphosphate C12H16N4O10P3S: symbol thmtp_e; initial 1
- L-Threonine: symbol thr__L_e; initial 1
- Thymine C5H6N2O2: symbol thym_e; initial 1
- Thymidine C10H14N2O5: symbol thymd_e; initial 1
- L-Thyroxine: symbol thyox__L_e; initial 1
- Timnodonic acid C20:5, n-3: symbol tmndnc_e; initial 1
- Tolbutamide c: symbol tolbutamide_e; initial 1
- Trehalose: symbol tre_e; initial 1
- Triiodothyronine: symbol triodthy_e; initial 1
- Triiodothyronine sulfate: symbol triodthysuf_e; initial 1
- L-Tryptophan: symbol trp__L_e; initial 1
- Testosterone 3-glucosiduronic acid: symbol tststeroneglc_e; initial 1
- Tststerones c: symbol tststerones_e; initial 1
- Thiosulfate: symbol tsul_e; initial 1
- Tetradecanoate (n-C14:0): symbol ttdca_e; initial 1
- Thromboxane A2: symbol txa2_e; initial 1
- Tyramine O-sulfate: symbol tymsf_e; initial 1
- L-Tyrosine: symbol tyr__L_e; initial 1
- UDP C9H11N2O12P2: symbol udp_e; initial 1
- UMP C9H11N2O9P: symbol ump_e; initial 1
- Uracil: symbol ura_e; initial 1
- Urate C5H4N4O3: symbol urate_e; initial 1
- Urea CH4N2O: symbol urea_e; initial 1
- Uridine: symbol uri_e; initial 1
- UTP C9H11N2O15P3: symbol utp_e; initial 1
- Vaccenic acid: symbol vacc_e; initial 1
- L-Valine: symbol val__L_e; initial 1
- Vitamin D2; ergocalciferol: symbol vitd2_e; initial 1
- Calciol; (+)-Vitamin D3: symbol vitd3_e; initial 1
- Omega hydroxy dodecanoate (n-C12:0): symbol whddca_e; initial 1
- Omega hydroxy hexadecanoate (n-C16:0): symbol whhdca_e; initial 1
- W hydroxy testosterone; 19-Hydroxytestosterone: symbol whtststerone_e; initial 1
- Omega hydroxy tetradecanoate (n-C14:0): symbol whttdca_e; initial 1
- Cholesterol ester (from FULLR2): symbol xolest2_hs_e; initial 1
- Cholesterol ester: symbol xolest_hs_e; initial 1
- 7-alpha,24(S)-Dihydroxycholesterol: symbol xoltri24_e; initial 1
- 7-alpha,25-Dihydroxycholesterol: symbol xoltri25_e; initial 1
- 7-alpha,27-Dihydroxycholesterol: symbol xoltri27_e; initial 1
- D-Xylose: symbol xyl__D_e; initial 1
- Xylitol C5H12O5: symbol xylt_e; initial 1
- Gamma-Tocopherol: symbol gtocophe_e; initial 1

Reactions
1. update_M_10fthf5glu_e: 10-formyltetrahydrofolate-[Glu](5) => (nothing)
   rate = -pEX_M_10fthf5glu_e
2. update_M_10fthf6glu_e: 10-formyltetrahydrofolate-[Glu](6) => (nothing)
   rate = -pEX_M_10fthf6glu_e
3. update_M_10fthf7glu_e: 10-formyltetrahydrofolate-[Glu](7) => (nothing)
   rate = -pEX_M_10fthf7glu_e
4. update_M_10fthf_e: 10-Formyltetrahydrofolate => (nothing)
   rate = -pEX_M_10fthf_e
5. update_M_11_cis_retfa_e: Fatty acid 11-cis-retinol => (nothing)
   rate = -pEX_M_11_cis_retfa_e
6. update_M_13_cis_retnglc_e: 13-cis-retinoyl glucuronide => (nothing)
   rate = -pEX_M_13_cis_retnglc_e
7. update_M_1glyc_hs_e: 1 acyl phosphoglycerol => (nothing)
   rate = -pEX_M_1glyc_hs_e
8. update_M_1mncam_e: 1 Methylnicotinamide C7H9N2O => (nothing)
   rate = -pEX_M_1mncam_e
9. update_M_2425dhvitd2_e: 24R,25-Dihyoxyvitamin D2 => (nothing)
   rate = -pEX_M_2425dhvitd2_e
10. update_M_2425dhvitd3_e: 24R,25-Dihydroxyvitamin D3 => (nothing)
   rate = -pEX_M_2425dhvitd3_e
11. update_M_24nph_e: 2,4 dihydroxy nitrophenol => (nothing)
   rate = -pEX_M_24nph_e
12. update_M_25hvitd2_e: 25-Hydroxyvitamin D2 => (nothing)
   rate = -pEX_M_25hvitd2_e
13. update_M_25hvitd3_e: 25-Hydroxyvitamin D3 => (nothing)
   rate = -pEX_M_25hvitd3_e
14. update_M_2hb_e: 2 Hydroxybutyrate C4H7O3 => (nothing)
   rate = -pEX_M_2hb_e
15. update_M_2mcit_e: 2-Methylcitrate => (nothing)
   rate = -pEX_M_2mcit_e
16. update_M_34dhoxpeg_e: 3,4-Dihydroxyphenylethyleneglycol => (nothing)
   rate = -pEX_M_34dhoxpeg_e
17. update_M_34dhphe_e: 3,4-Dihydroxy-L-phenylalanine => (nothing)
   rate = -pEX_M_34dhphe_e
18. update_M_35cgmp_e: 3',5'-Cyclic GMP => (nothing)
   rate = -pEX_M_35cgmp_e
19. update_M_3aib__D_e: D-3-Amino-isobutanoate => (nothing)
   rate = -pEX_M_3aib__D_e
20. update_M_3aib_e: L-3-Amino-isobutanoate => (nothing)
   rate = -pEX_M_3aib_e
21. update_M_3mlda_e: 3-Methylimidazoleacetic acid => (nothing)
   rate = -pEX_M_3mlda_e
22. update_M_4abut_e: 4-Aminobutanoate => (nothing)
   rate = -pEX_M_4abut_e
23. update_M_4hdebrisoquine_e: 4hdebrisoquine c => (nothing)
   rate = -pEX_M_4hdebrisoquine_e
24. update_M_4hphac_e: 4-Hydroxyphenylacetate => (nothing)
   rate = -pEX_M_4hphac_e
25. update_M_4mtolbutamide_e: 4mtolbutamide c => (nothing)
   rate = -pEX_M_4mtolbutamide_e
26. update_M_4nph_e: 4-Nitrophenol => (nothing)
   rate = -pEX_M_4nph_e
27. update_M_4nphsf_e: 4-Nitrophenyl sulfate => (nothing)
   rate = -pEX_M_4nphsf_e
28. update_M_4pyrdx_e: 4-Pyridoxate => (nothing)
   rate = -pEX_M_4pyrdx_e
29. update_M_5adtststerone_e: 5alpha-Dihydrotestosterone => (nothing)
   rate = -pEX_M_5adtststerone_e
30. update_M_5adtststeroneglc_e: 5alpha-Dihydrotestosterone glucuronide => (nothing)
   rate = -pEX_M_5adtststeroneglc_e
31. update_M_5adtststerones_e: 5alpha-Dihydrotestosterone sulfate => (nothing)
   rate = -pEX_M_5adtststerones_e
32. update_M_5dhf_e: Pentaglutamyl folate (DHF) => (nothing)
   rate = -pEX_M_5dhf_e
33. update_M_5fthf_e: 5-Formyltetrahydrofolate => (nothing)
   rate = -pEX_M_5fthf_e
34. update_M_5homeprazole_e: 5homeprazole c => (nothing)
   rate = -pEX_M_5homeprazole_e